bromodichloromethane
Mus musculus, Comparative Toxicogenomics Database, MeSH C025191

Bromodichloromethane results in increased expression of:
- Gpt (PMID 25640707)

Bromodichloromethane results in increased expression of mRNA:
- Lep (PMID 23640861)

Bromodichloromethane results in decreased methylation of promoter:
- Myc (PMID 11099637)

Bromodichloromethane results in increased expression of protein:
- Pcna (PMID 11099637)

Interactions in context:
- [bromodichloromethane co-treated with Dietary Fats] results in increased expression of B3GAT1 protein (PMID 24211274)
- [bromodichloromethane co-treated with Dietary Fats] results in increased expression of CASP3 protein modified form (PMID 24211274)
- LEP protein affects the reaction [[bromodichloromethane co-treated with Dietary Fats] results in increased expression of CASP3 protein modified form] (PMID 24211274)
- [PRF1 protein co-treated with RAG2 protein] affects the reaction [[bromodichloromethane co-treated with Dietary Fats] results in increased expression of CASP3 protein modified form] (PMID 24211274)
- bromodichloromethane promotes the reaction [Dietary Fats results in increased expression of CCL2 protein] (PMID 23438451)
- [Dietary Fats co-treated with bromodichloromethane] results in increased expression of CD68 mRNA (PMID 23438451)
- gadolinium chloride inhibits the reaction [[Dietary Fats co-treated with bromodichloromethane] results in increased expression of CD68 mRNA] (PMID 23438451)
- CYP2E1 gene mutant form results in decreased susceptibility to bromodichloromethane (PMID 23640861)
- CYP2E1 protein affects the reaction [[bromodichloromethane co-treated with Dietary Fats] results in increased expression of IFNG mRNA] (PMID 24211274)
- CYP2E1 protein affects the reaction [[bromodichloromethane co-treated with Dietary Fats] results in increased expression of IL1B mRNA] (PMID 24211274)
- CYP2E1 protein affects the reaction [[bromodichloromethane co-treated with Dietary Fats] results in increased expression of IL2 mRNA] (PMID 24211274)
- CYP2E1 protein affects the susceptibility to [bromodichloromethane co-treated with Dietary Fats] (PMID 24211274)
- [Dietary Fats co-treated with bromodichloromethane] results in increased expression of CYP2E1 protein (PMID 23438451)
- GSTT1 protein results in increased metabolism of bromodichloromethane (PMID 12588193)
- [bromodichloromethane co-treated with Dietary Fats] results in increased expression of IFNG mRNA (PMID 24211274)
- [bromodichloromethane co-treated with Dietary Fats] results in increased expression of IL1B mRNA (PMID 24211274)
- [bromodichloromethane co-treated with Dietary Fats] results in increased expression of IL2 mRNA (PMID 24211274)
- [PRF1 protein co-treated with RAG2 protein] affects the reaction [[bromodichloromethane co-treated with Dietary Fats] results in increased expression of IL2 mRNA] (PMID 24211274)
- bromodichloromethane promotes the reaction [Dietary Fats results in increased expression of LEP mRNA] (PMID 23438451)
- LEP gene mutant form results in decreased susceptibility to bromodichloromethane (PMID 23640861)
- LEP protein affects the reaction [[Dietary Fats co-treated with bromodichloromethane] affects the localization of NCF2 protein] (PMID 23438451)
- LEP protein results in decreased susceptibility to [Dietary Fats co-treated with bromodichloromethane] (PMID 23438451)
- LEPR protein affects the reaction [[Dietary Fats co-treated with bromodichloromethane] affects the localization of NCF2 protein] (PMID 23438451)
- LEPR protein results in decreased susceptibility to [Dietary Fats co-treated with bromodichloromethane] (PMID 23438451)
- [Dietary Fats co-treated with bromodichloromethane] affects the localization of NCF2 protein (PMID 23438451)
- [PRF1 protein co-treated with RAG2 protein] affects the susceptibility to [bromodichloromethane co-treated with Dietary Fats] (PMID 24211274)
- [Dietary Fats co-treated with bromodichloromethane] results in increased expression of TNF protein (PMID 23438451)

Effects on cell and tissue processes:
- bromodichloromethane results in decreased cytochrome-c oxidase activity, in Liver, Mitochondria (PMID 25640707)
- bromodichloromethane results in increased detection of oxidative stress, in Liver, Mitochondria (PMID 25640707)
- [bromodichloromethane co-treated with Dietary Fats] affects positive regulation of apoptotic process, in Liver (PMID 24211274)
- LEP protein affects the reaction [[bromodichloromethane co-treated with Dietary Fats] affects positive regulation of apoptotic process], in Liver (PMID 24211274)
- [PRF1 protein co-treated with RAG2 protein] affects the reaction [[bromodichloromethane co-treated with Dietary Fats] affects positive regulation of apoptotic process], in Liver (PMID 24211274)
- [bromodichloromethane co-treated with Dietary Fats] affects positive regulation of interleukin-1 beta production, in Liver (PMID 24211274)
- CYP2E1 protein affects the reaction [[bromodichloromethane co-treated with Dietary Fats] affects positive regulation of interleukin-1 beta production], in Liver (PMID 24211274)
- [bromodichloromethane co-treated with Dietary Fats] affects positive regulation of interleukin-2 production, in Liver (PMID 24211274)
- CYP2E1 protein affects the reaction [[bromodichloromethane co-treated with Dietary Fats] affects positive regulation of interleukin-2 production], in Liver (PMID 24211274)
- [PRF1 protein co-treated with RAG2 protein] affects the reaction [[bromodichloromethane co-treated with Dietary Fats] affects positive regulation of interleukin-2 production], in Liver (PMID 24211274)
- [bromodichloromethane co-treated with Dietary Fats] affects positive regulation of T cell cytokine production, in Liver (PMID 24211274)
- [bromodichloromethane co-treated with Dietary Fats] affects positive regulation of type II interferon production, in Liver (PMID 24211274)
- CYP2E1 protein affects the reaction [[bromodichloromethane co-treated with Dietary Fats] affects positive regulation of type II interferon production], in Liver (PMID 24211274)
- [bromodichloromethane co-treated with Dietary Fats] affects response to oxidative stress, in Liver (PMID 24211274)
- bromodichloromethane results in decreased succinate dehydrogenase (ubiquinone) activity, in Liver, Mitochondria (PMID 25640707)
